TGFB/Smad signal transduction pathway
Dynamics of Transforming Growth Factor Beta Signaling in Wound Healing and Scarring. Kenneth W. Finnson, et al. Adv Wound Care (New Rochelle). 2013 Jun;2(5):195-214. PMC3857355, F3

TGF-β/Smad signal transduction pathway. TGF-β signaling is initiated when the TGF-β ligand binds to the extracellular domain of TβRII. TGF-β1 and TGF-β3 bind TβRII with a high affinity, whereas TGF-β2 requires the TGF-β co-receptor betaglycan (TβRIII) to “present” it to TβRII. TGF-β-associated TβRII then recruits TβRI, resulting in the formation of a heterotetrameric receptor signaling complex comprising one TGF-β ligand, one homo-dimeric TβRII, and one homo-dimeric TβRI. TβRII is a constitutively active kinase that phosphorylates TβRI, resulting in activation of TβRI kinase activity. TβRI then phosphorylates intracellular Smad2 and Smad3 proteins, which, in turn, form a complex with Smad4 and enter the nucleus to regulate gene transcription. TβRII, type II TGF-β receptor. To see this illustration in color, the reader is referred to the web version of this article at www.liebertpub.com/wound

Candidate Homo sapiens genes, from OCR of the figure and alias matching: SMAD2, SMAD3, SMAD4
